# GRIK4
Type: protein
Organism: Homo sapiens
Identifier: Q16099
Protein name: Glutamate receptor ionotropic, kainate 4

Curated causal relations that act on it:
- glutamic acid (small molecule) up-regulates the activity of GRIK4 by chemical activation.
  Evidence (PMID 27586965; Homo sapiens): Glutamate is the major excitatory neurotransmitter in the mammalian central nervous system (CNS) and exerts its biological activity through a variety of receptors. Glutamate receptors (GluRs) are divided into two major classes on the basis of the mechanism by which they relay their signal: the ionotropic glutamate receptors (iGluRs), which are ligand-gated cation channels, and the metabotropic glutamate receptors (mGluRs) that are G protein-coupled receptors